Organisms with evidence: not recorded in this copy
Source: MetaCyc
The source copy stores no step order; order and directions below are inferred from shared metabolites.

Steps:
1. a stearoyl-[acp] + α-Kdo-(2->4)-α-Kdo-(2->6)-lipid IVA (H. pylori) => α-Kdo-(2->4)-α-Kdo-(2->6)-(octadecanoyl)-lipid IVA (H. pylori) + a soluble [acyl-carrier protein] (EC 2.3.1.241)
   enzyme: lipid A biosynthesis octadecanoyltransferase, gene not recorded
2. a myristoyl-[acp] + α-Kdo-(2->4)-α-Kdo-(2->6)-(octadecanoyl)-lipid IVA (H. pylori) => alpha-D-Kdo-(2->4)-alpha-D-Kdo-(2->6)-lipid A (H. pylori) + a soluble [acyl-carrier protein] (EC 2.3.1.243)
   enzyme: acyl-Kdo2-lipid IVA acyltransferase, gene not recorded

This is the pathway (Kdo)2-lipid A biosynthesis (H. pylori)

Identifier: PWY2DNV-2
Pathway class: Kdo-lipid A biosynthesis
Expected taxonomic range: Helicobacter pylori
